TFCP2L1: pathway-derived functional interactions
Reactome functional interaction network. Organism: Homo sapiens.

- TFCP2L1 is acted on by [expression control] EBF1, PAX5, PBX3, POU2F2, ZNF143.